D-apiose degradation I

Organisms with evidence: Pectobacterium atrosepticum SCRI1043, Actinobacillus succinogenes 130Z
Source: MetaCyc
The source copy stores no step order; order and directions below are inferred from shared metabolites.

Identifier: PWY-8089
Pathway class: D-Apiose Degradation
Expected taxonomic range: Bacteria

Reactions in order:
1. aldehydo-D-apiose => apulose (EC 5.3.1.36; RXN-20929)
   enzyme: D-apiose isomerase [Pectobacterium atrosepticum SCRI1043], encoded by apsI (ECA1953)
2. apulose + ATP => apulose 4-phosphate + ADP + H+ (EC 2.7.1.233; RXN-20928)
   enzyme: apulose kinase [Pectobacterium atrosepticum SCRI1043], encoded by aplK (ECA1952); cofactors: Mg2+
3. apulose 4-phosphate + D-glyceraldehyde 3-phosphate => D-xylulose 5-phosphate + glycerone phosphate (EC 2.2.1.13; RXN-20930)
   enzyme: apulose-4-phosphate transketolase [Actinobacillus succinogenes 130Z], encoded by aptB (Asuc_0170) + aptA (Asuc_0171); cofactors: Mg2+, thiamine diphosphate

Genes (4): apsI, aplK, aptB, aptA
